Organism: Homo sapiens

Regulation collected from pathway and interaction resources:
- AR (Androgen receptor) regulates transcription of [this gene product] [HTRIdb; PMID 20610535]
- Binding partners, no direction known: CCNA1 [HPRD, Lit-BM-17; PMID 15159402]

Intercellular roles and location: intracellular

Target: PROCA1
Identifier: Q8NCQ7
Protein name: Protein PROCA1